# DAY_M_G1-S_DIFF

Organism: Arabidopsis thaliana
Source: PlantGSEA

Early seed specific endosperm preffered transcripts with putative M or G1-S phase specific expression (Table S8 PubmedID:18923020)

Genes (57):
ASF1B, AT1G14260, AT1G20720, AT1G22660, AT1G26330, AT1G34770, AT2G04750, AT2G37880, AT2G42110, AT3G02820, AT3G09730, AT3G16310, AT3G48540, AT3G53380, AT4G03120, AT4G15830, AT4G15890, AT4G17760, AT4G27510, AT5G02220, AT5G15610, AT5G37010, AT5G62550, AT5G63960, AT5G66230,
ATIM, BSU1, CDC27a, CESA10, CHR17, CTF18, CYCB1;3, CYCB2;1, EMB2656, EMB2813, ENODL14, ENODL16, HEB2, ICU2, MCM2, MCM5, MRLK, MSI2, NRPC1, OPT2, ORC2, ORC3, POLA3, PSF2, RNR1,
RPA32B, SMC2, SYN3, SYP111, TLP8, TOP3A, TPX2

Collection: Literature
